Organism: Marinomonas sp. (strain MWYL1)

Sub-pathway: succinate from succinyl-CoA (ligase route)
Step 1 of 1: Succinate--CoA ligase [ADP-forming] subunit beta, gene sucC (Mmwyl1_2797), UniProt A6VZ30, EC 6.2.1.5
  succinyl-CoA + ADP + phosphate => succinate + ATP + CoA [RHEA:17661]
  succinyl-CoA + GDP + phosphate => GTP + succinate + CoA [RHEA:22120]
  Cofactors: Mg(2+)
  Evidence for the pathway: by sequence model

Pathway: tricarboxylic acid cycle (carbohydrate metabolism) in Marinomonas sp. (strain MWYL1).
